trapoxin A
Danio rerio, Comparative Toxicogenomics Database, MeSH C067070

Effects on cell and tissue processes:
- trapoxin A affects cartilage development, in Face, Cartilage (PMID 33581288)
- trapoxin A affects cranial skeletal system development, in Face, Cartilage (PMID 33581288)
